# beta-1,2-Mannobiose
KEGG compound C21336
Also called: beta-D-Mannopyranosyl-(1->2)-D-mannopyranose

## Properties
  Formula: C12H22O11
  Exact mass: 342.1162
  Mol weight: 342.30

## Reactions
  beta-1,2-Mannobiose + Orthophosphate <=> D-Mannose + D-Mannose 1-phosphate (R11398, EC 2.4.1.339)
  beta-1,2-Mannotriose + H2O <=> beta-1,2-Mannobiose + alpha-D-Mannose (R11544, EC 3.2.1.197)

## Cross-references
  PubChem: 319075060
